snx14 (ZFIN:ZDB-GENE-040724-144)
GO-CAM causal activity model. Organism: Danio rerio.

Annotated activities:
- snx14 acts causally upstream of or within autophagy [PMID 25848753]
- snx14 acts causally upstream of or within hindbrain development [PMID 25848753]
- snx14 acts causally upstream of or within cerebellar Purkinje cell layer development [PMID 25848753]